Left side:
- an N-terminal L-alpha-aminoacyl-[protein]: GENERIC:10636; reactive part N-terminal L-alpha-amino-acid residue (CHEBI:78597)
- acetyl-CoA [acetyl-CoA(4−)]: CHEBI:57288; formula C23H34N7O17P3S, charge -4; SMILES CC(=O)SCCNC(=O)CCNC(=O)[C@H](O)C(C)(C)COP(=O)([O-])OP(=O)([O-])OC[C@H]1O[C@@H](n2cnc3c(N)ncnc32)[C@H](O)[C@@H]1OP(=O)([O-])[O-]
Right side:
- N-terminal N(alpha)-acetyl-L-alpha-aminoacyl-[protein]: GENERIC:15589; reactive part N-terminal N(alpha)-acetyl-L-amino-acid residue (CHEBI:78598)
- CoA [coenzyme A(4−)]: CHEBI:57287; formula C21H32N7O16P3S, charge -4; SMILES CC(C)(COP(=O)([O-])OP(=O)([O-])OC[C@H]1O[C@@H](n2cnc3c(N)ncnc32)[C@H](O)[C@@H]1OP(=O)([O-])[O-])[C@@H](O)C(=O)NCCC(=O)NCCS
- H(+) [hydron]: CHEBI:15378; formula H, charge 1; SMILES [H+]
Reaction SMILES (left to right): *C(=O)[C@H](*)[NH3+].CC(=O)SCCNC(=O)CCNC(=O)[C@H](O)C(C)(C)COP(=O)([O-])OP(=O)([O-])OC[C@H]1O[C@@H](N2C=NC3=C2N=CN=C3N)[C@H](O)[C@@H]1OP(=O)([O-])[O-]>>*C(=O)[C@H](*)NC(C)=O.CC(C)(COP(=O)([O-])OP(=O)([O-])OC[C@H]1O[C@@H](N2C=NC3=C2N=CN=C3N)[C@H](O)[C@@H]1OP(=O)([O-])[O-])[C@@H](O)C(=O)NCCC(=O)NCCS.[H+]
Status: approved, chemically balanced.

Enzymes curated in Swiss-Prot (11 proteins, 2 organisms):
- Arabidopsis thaliana (Mouse-ear cress): NSI, GCN5-related N-acetyltransferase 2, chloroplastic (Q7X9V3; experimental; PMID:32633465); GNAT6, GCN5-related N-acetyltransferase 6, chloroplastic (Q8GUT5; experimental; PMID:32633465); GNAT9, GCN5-related N-acetyltransferase 9 (Q8S8E7; by similarity); GNAT3, GCN5-related N-acetyltransferase 3, chloroplastic (Q940H2; experimental; PMID:32633465); GNAT7, GCN5-related N-acetyltransferase 7, chloroplastic (Q94AC8; experimental; PMID:32633465); SNAT2, GCN5-related N-acetyltransferase 1, chloroplastic (Q9C666; by similarity); GNAT10, GCN5-related N-acetyltransferase 10, chloroplastic (Q9C7G6; experimental; PMID:32633465); GNAT5, GCN5-related N-acetyltransferase 5, chloroplastic (Q9LR91; experimental; PMID:32633465); GNAT8, GCN5-related N-acetyltransferase 8 (Q9ZV06; by similarity); GNAT4, GCN5-related N-acetyltransferase 4, chloroplastic (Q9ZV08; experimental; PMID:25951519, PMID:32633465)
- Bacillus subtilis (strain 168): yjcK, Probable N-acetyltransferase YjcK (O31633; by similarity)

Literature: PMID:3902358, PMID:30054468, PMID:6286657

These participants make up RHEA:21028: an N-terminal L-alpha-aminoacyl-[protein] + acetyl-CoA = N-terminal N(alpha)-acetyl-L-alpha-aminoacyl-[protein] + CoA + H(+)
Gene Ontology function: GO:0004596 protein-N-terminal amino-acid acetyltransferase activity
General form of 9 reaction(s):
- N-terminal L-alanyl-[protein] + acetyl-CoA = N-terminal N(alpha)-acetyl-L-alanyl-[protein] + CoA + H(+) (RHEA:50500)
- N-terminal L-seryl-[protein] + acetyl-CoA = N-terminal N(alpha)-acetyl-L-seryl-[protein] + CoA + H(+) (RHEA:50504)
- N-terminal L-valyl-[protein] + acetyl-CoA = N-terminal N(alpha)-acetyl-L-valyl-[protein] + CoA + H(+) (RHEA:50508)
- N-terminal L-cysteinyl-[protein] + acetyl-CoA = N-terminal N(alpha)-acetyl-L-cysteinyl-[protein] + CoA + H(+) (RHEA:50512)
- N-terminal L-threonyl-[protein] + acetyl-CoA = N-terminal N(alpha)-acetyl-L-threonyl-[protein] + CoA + H(+) (RHEA:50516)
- N-terminal L-(Asp/Glu)3-[protein] + acetyl-CoA = N-terminal N-acetyl-L-(Asp/Glu)3-[protein] + CoA + H(+) (RHEA:57320)
- N-terminal L-methionyl-[protein] + acetyl-CoA = N-terminal N(alpha)-acetyl-L-methionyl-[protein] + CoA + H(+) (RHEA:75239)
- N-terminal L-leucyl-[protein] + acetyl-CoA = N-terminal N(alpha)-acetyl-L-leucyl-[protein] + CoA + H(+) (RHEA:75243)
- N-terminal L-prolyl-[protein] + acetyl-CoA = N-terminal N(alpha)-acetyl-L-prolyl-[protein] + CoA + H(+) (RHEA:75247)
